MNXR145051: ATP:alpha-D-glucose-1-phosphate adenylyltransferase

Reaction: ADP-alpha-D-glucose + diphosphate = alpha-D-glucose 1-phosphate + H(+) + ATP
Mass and charge balanced.
Compounds:
- ADP-alpha-D-glucose (MNXM1105977; chebi:57498), C16H23N5O15P2, charge -2, SMILES NC1=NC=NC2=C1N=CN2[C@@H]1O[C@H](COP(=O)([O-])OP(=O)([O-])O[C@H]2O[C@H](CO)[C@@H](O)[C@H](O)[C@H]2O)[C@@H](O)[C@H]1O
- diphosphate (MNXM11; chebi:33019), HO7P2, charge -3, SMILES [H]OP(=O)([O-])OP(=O)([O-])[O-]
- alpha-D-glucose 1-phosphate (MNXM1364214; chebi:58601), C6H11O9P, charge -2, SMILES O=P([O-])([O-])O[C@H]1O[C@H](CO)[C@@H](O)[C@H](O)[C@H]1O
- H(+) (MNXM1; mnx:PROTON), H, charge 1, SMILES [H+]
- ATP (MNXM3; chebi:30616), C10H12N5O13P3, charge -4, SMILES NC1=NC=NC2=C1N=CN2[C@@H]1O[C@H](COP(=O)([O-])OP(=O)([O-])OP(=O)([O-])[O-])[C@@H](O)[C@H]1O
EC numbers: 2.7.7.27 (glucose-1-phosphate adenylyltransferase)

The same reaction in each source database:
- KEGG R00948 (ATP:alpha-D-glucose-1-phosphate adenylyltransferase): ATP + D-Glucose 1-phosphate <=> Diphosphate + ADP-glucose
- MetaCyc GLUC1PADENYLTRANS-RXN: H+ + alpha-D-glucopyranose 1-phosphate + ATP => ADP-alpha-D-glucose + diphosphate
- Rhea 12120: alpha-D-glucose 1-phosphate + ATP + H(+) = ADP-alpha-D-glucose + diphosphate
- SABIO-RK 9396: ATP + alpha-D-Glucose 1-phosphate = Diphosphate + ADP alpha-D-glucoside
- ModelSEED rxn00695 (ATP:alpha-D-glucose-1-phosphate adenylyltransferase; ADP glucose pyrophosphorylase; ADP-glucose pyrophosphorylase; ADP-glucose synthase; ADP-glucose synthetase; ADP:alpha-D-glucose-1-phosphate adenylyltransferase; ADPG pyrophosphorylase; ATP:alpha-D-glucose-1-phosphate adenyltransferase; R00948; adenosine diphosphate glucose pyrophosphorylase; adenosine diphosphoglucose pyrophosphorylase; glucose 1-phosphate adenylyltransferase; glucose-1-phosphate adenylyltransferase): ATP + Glucose-1-phosphate = PPi + ADPglucose
- ModelSEED rxn19776 (adenosine diphosphate glucose pyrophosphorylase; ADP glucose pyrophosphorylase; ADP-glucose pyrophosphorylase; ADP-glucose synthase; ADP-glucose synthetase; ADP:alpha-D-glucose-1-phosphate adenylyltransferase; ADPG pyrophosphorylase; ATP:alpha-D-glucose-1-phosphate adenyltransferase; ATP:alpha-D-glucose-1-phosphate adenylyltransferase; GLUC1PADENYLTRANS-RXN.d; adenosine diphosphoglucose pyrophosphorylase; glucose 1-phosphate adenylyltransferase; glucose-1-phosphate adenylyltransferase): ATP + Glucose-1-phosphate = PPi + ADPglucose
